FOXO1 (Homo sapiens): relations recorded in Comparative Toxicogenomics Database
Gene-to-gene relations here were derived automatically, often by joining two papers through a shared chemical. They need not mean that one gene acts on the other.

FOXO1 changes the state of IGFBP1 [PMID 16709600]; MAP1LC3B [PMID 33146789]; PRL [PMID 16709600].
FOXO1 controls expression of ATG12 [PMID 33146789]; ATG16L1 [PMID 33146789]; ATG16L2 [PMID 33146789]; ATG5 [PMID 33146789]; BCL2L11 [PMID 12637528, 12913110, 14981546, 15824087, 16266983, 16373335 and 9 more]; BECN1 [PMID 33146789]; CAT [PMID 24167160, 25007762, 26052839, 26523980, 26700816, 27731402]; CCND1 [PMID 21179458]; CDKN1B [PMID 10783894, 11094066, 14981546, 15220471, 15905404, 16266983 and 6 more]; FOXO3 [PMID 16709600]; HMOX1 [PMID 26385185]; NOS3 [PMID 23583951]; SLC35D2 [PMID 33146789]; SOD2 [PMID 12239572, 15220471, 16038020, 16709600, 19648934, 21536589 and 3 more]; TNFRSF10A [PMID 21179458]; TNFRSF10B [PMID 21179458].
FOXO1 has its expression controlled by AGT [PMID 36682589]; ESR1 [PMID 14699072]; ESR2 [PMID 19059307]; FOXO3 [PMID 33146789]; INS [PMID 28628672]; NOG [PMID 27188386]; PPARG [PMID 16197558].
FOXO1 has its state changed by ADCYAP1 [PMID 19926922, 21768169]; ADCYAP1R1 [PMID 19926922, 21768169]; ADIPOQ [PMID 19081562, 21768169]; AKR1C3 [PMID 19010312, 20036328, 21768169]; AKR1C4 [PMID 21570127, 21768169]; AKT1 [PMID 10102273, 10358075, 10358076, 11030146, 11237865, 11311120 and 96 more]; BMP15 [PMID 21768169, 22366471]; BMP2 [PMID 20639315, 21768169, 23313114]; CGA [PMID 19501113, 20378682, 20926582, 21768169, 22451503]; CGB3 [PMID 8263139, 16085667, 18191855, 18832102, 19368227, 19541795 and 13 more]; CGB5 [PMID 8263139, 16085667, 18191855, 18832102, 19368227, 19541795 and 13 more]; CGB8 [PMID 8263139, 16085667, 18191855, 18832102, 19368227, 19541795 and 13 more]; COMT [PMID 15288375, 21768169]; CRH [PMID 17170093, 21768169]; CX3CL1 [PMID 18292196, 21768169]; CYP11A1 [PMID 11502818, 15819722, 21768169]; CYP19A1 [PMID 9435150, 16024248, 16030167, 16054388, 16569475, 21259292 and 4 more]; CYP1A1 [PMID 21768169, 31374317]; CYP2C19 [PMID 9714305, 21768169]; ERBB2 [PMID 20453058]; ESR1 [PMID 16061840, 21768169]; ESRRA [PMID 20351196, 21768169]; F2 [PMID 21768169, 22207716]; F2R [PMID 21768169, 22207716]; F2RL3 [PMID 21768169, 22207716].
FOXO1 has its state changed by FGF8 [PMID 21768169]; FGF9 [PMID 21768169, 22798350, 22872763]; FSHB [PMID 8263139, 17028438, 17099214, 17656051, 18325989, 18511507 and 23 more]; GDF9 [PMID 21768169, 22366471]; GNRH1 [PMID 19261682, 21768169]; GSTA1 [PMID 21768169, 23650189]; GSTA3 [PMID 18426392, 21768169, 23650189]; HSD17B1 [PMID 16054388, 18855374, 21768169]; HSD17B12 [PMID 16166196, 17280614, 17641292, 21768169]; HSD17B2 [PMID 16054388, 21768169]; HSD17B4 [PMID 16054388, 21768169]; HSD17B7 [PMID 16054388, 21768169]; HSD3B1 [PMID 16054388, 21768169]; IGF1 [PMID 17656051, 19081562, 21239528, 21315524, 21768169, 21885231 and 4 more]; IGF2 [PMID 21768169, 24055520]; LEP [PMID 19849856, 21768169]; LEPR [PMID 19849856, 21768169]; LHB [PMID 8263139, 16740971, 17154301, 19394185, 19617652, 19926922 and 9 more]; NAMPT [PMID 21768169, 23315983]; NOG [PMID 20639315, 21768169]; NR5A1 [PMID 20045459, 21768169]; OGT [PMID 23029544]; PAEP [PMID 15852231, 21768169]; PAPPA [PMID 20130263, 21768169]; PIK3CA [PMID 20453058].
FOXO1 has its state changed by POMC [PMID 19489000, 21332028, 21768169]; PRL [PMID 2943108, 12650681, 21768169]; PTEN [PMID 20453058]; RAD50 [PMID 21520325, 21768169]; SIRT3 [PMID 19652361, 23494737, 24167160, 25007762, 26052839, 26523980 and 3 more]; SMAD2 [PMID 21768169]; SMAD3 [PMID 21768169]; SULT1E1 [PMID 21768169]; TGFB1 [PMID 18511507, 18635743, 21768169]; TNF [PMID 16030167, 16891052, 19092986, 21768169]; VEGFA; VIP [PMID 19926922, 21768169].
FOXO1 is affected by (Z)-ligustilide [PMID 23973442]; 17beta-estradiol [PMID 14699072, 20823114, 21768169, 23144751, 31614463, 32145629]; 2,4-D [PMID 29633193]; 2-hydroxy-17beta-estradiol [PMID 23685341]; 3',5'-cyclic AMP [PMID 31953017]; 3-isobutyl-1-methyl-7H-xanthine [PMID 28628672]; 4,4'-sulfonyldiphenol [PMID 31601247]; 4-hydroxy-17beta-estradiol [PMID 23685341]; 5-aza-2'-deoxycytidine [PMID 17330099]; 5-azacytidine [PMID 20823114]; 5-methyl-4-oxido-2-pyrazin-4-iumcarboxylic acid [PMID 25352640]; 6-chloro-2,3,4,9-tetrahydro-1H-carbazole-1-carboxamide [PMID 29545174]; 8-Br-cAMP [PMID 16709600]; AICA ribonucleotide [PMID 25065674]; AS1842856 [PMID 33359579]; Arsenic [PMID 31864032]; Arsenic Trioxide [PMID 23911876, 29442453, 29944906, 30362509]; Copper [PMID 16973122, 30911355]; FR900359 [PMID 37730182]; Glucose [PMID 23494737]; LY294002 [PMID 12438947, 26385185, 30265530, 32404561]; MeIQ [PMID 37005939]; MeIQx [PMID 37005939]; N(alpha)-methyl-L-tryptophan [PMID 31054353]; N-benzyloxycarbonyl-L-leucyl-L-leucyl-L-leucinal [PMID 25065674].
FOXO1 is affected by Nicotine [PMID 12511591]; PhIP [PMID 37005939]; Piplartine [PMID 26026911]; Resveratrol [PMID 16343977, 18077353, 20972827, 20980258, 21179458, 21980390 and 5 more]; Tetrachlorobisphenol A [PMID 36190352]; Vitamin E [PMID 19244175]; Zinc deficiency [PMID 16973122]; acrolein [PMID 20525806]; all-trans-retinoic acid [PMID 21934132, 24977338, 33167477]; alpha phellandrene [PMID 25075043]; amidotrizoic acid [PMID 25603236]; anthra[1,9-cd]pyrazol-6(2H)-one [PMID 26385185]; arsenite(3-) [PMID 24024143]; asbestos [PMID 27042963]; azathioprine [PMID 23958494]; belinostat [PMID 26272509, 27188386]; benzo[a]pyrene [PMID 20624995, 27901495]; berberine [PMID 26712469]; bisphenol A [PMID 31601247]; bucladesine [PMID 20823114, 36682589]; cadmium atom [PMID 35301059]; cadmium dichloride [PMID 34905088]; calcitriol [PMID 16002434, 26485663]; cannabidiol [PMID 31953017]; carbamazepine [PMID 24752500].
FOXO1 is affected by carbaryl [PMID 27829164]; caryophyllene [PMID 27234712]; chelator [PMID 30911355]; ciglitazone [PMID 16197558]; cisplatin [PMID 27392435, 29944906]; clothianidin [PMID 31626844]; copper(II) sulfate [PMID 16973122, 24933099]; cortisol [PMID 21267416]; crocidolite asbestos [PMID 17191120]; curcumin [PMID 18790744]; cyclosporin A [PMID 20106945]; dexamethasone [PMID 20032058, 21094144, 22733784, 25047013, 28628672, 29928335 and 2 more]; dibenziodolium [PMID 15308628]; diclofenac [PMID 24752500]; dicrotophos [PMID 28302478]; diethyl maleate [PMID 30261343]; dioscin [PMID 33359023]; dorsomorphin [PMID 25065674, 27188386, 27234712]; doxorubicin [PMID 17935137, 32075913]; emodin [PMID 16045814]; entinostat [PMID 26272509, 27188386]; ethanol [PMID 29940154]; etoposide [PMID 17935137]; fatty acid [PMID 32739470]; formaldehyde [PMID 20655997].
FOXO1 is affected by fulvestrant [PMID 31601247]; hydrogen peroxide [PMID 16709600, 19451193, 23041154, 27057282, 30265530]; indometacin [PMID 28628672]; leflunomide [PMID 28988120]; leptomycin B [PMID 26026911]; medroxyprogesterone acetate [PMID 16709600, 20823114, 31953017, 36682589]; menadione [PMID 20044591]; microcystin-LR [PMID 37342990]; mifepristone [PMID 33359579]; mono(2-ethylhexyl) phthalate [PMID 31228551]; nicotinamide [PMID 26712469]; panobinostat [PMID 26272509, 27188386]; paracetamol [PMID 21420995, 33387578]; perfluorooctane-1-sulfonic acid [PMID 30738844]; perifosine [PMID 30265530]; phenylmercury acetate [PMID 27188386]; pomalidomide [PMID 29928335]; procyanidin [PMID 15827326]; progesterone [PMID 20864642, 21768169, 21795739]; protein kinase inhibitor [PMID 26385185]; quercetin [PMID 35688186]; radioopaque medium [PMID 25603236]; raloxifene hydrochloride [PMID 14699072, 19059307]; rigosertib [PMID 19198627]; silicon dioxide [PMID 25895662].
FOXO1 is affected by simvastatin [PMID 12438947]; sirolimus [PMID 16227402]; sodium arsenite [PMID 19822182, 24535192, 34032870, 34968464, 36209798]; sodium chloride [PMID 23634900]; sunitinib [PMID 31533062]; tamoxifen [PMID 14699072, 19059307, 20937368]; tributylstannane [PMID 28011154]; trichostatin A [PMID 24935251, 26272509, 27188386]; valproic acid [PMID 19101580, 20546886, 23179753, 25979313, 26272509, 27188386 and 1 more]; vorinostat [PMID 17330099]; wortmannin [PMID 16973122, 17935137, 20936651, 24024143]; zinc sulfate [PMID 16973122]; zoledronic acid [PMID 24714768].
FOXO1 is in a complex with ATG12; ATG16L1; ATG5; BECN1; CYP2C9; G6PC1; HNF4A; MAP1LC3B; NCOA1; NOS3; NR1I3; XPO1.